Fads2 (Acyl-CoA 6-desaturase, Q9Z122), Rattus norvegicus

Lipid metabolism enzyme curated in SwissLipids (SLP:000001190). Curated reactions: 3.

- (11E)-octadecenoyl-CoA + 2 [Fe(II)-cytochrome b5] + 2 H+ + O2 => (6Z,11E)-octadecadienoyl-CoA + 2 [Fe(III)-cytochrome b5] + 2 H2O [RHEA:46065]
- O2 + 2 [Fe(II)-cytochrome b5] + (9Z,12Z,15Z)-octadecatrienoyl-CoA + 2 H(+) => 2 H2O + 2 [Fe(III)-cytochrome b5] + (6Z,9Z,12Z,15Z)-octadecatetraenoyl-CoA [RHEA:47145]
- (9Z,12Z,15Z,18Z,21Z)-tetracosapentaenoyl-CoA + 2 [Fe(II)-cytochrome b5] + 2 H+ + O2 => (6Z,9Z,12Z,15Z,18Z,21Z)-tetracosahexaenoyl-CoA + 2 [Fe(III)-cytochrome b5] + 2 H2O [RHEA:37000]